Organism: Homo sapiens
Source: HGNC, mainclass

Members (3):
- GLIPR1, GLIPR1L1, GLIPR1L2

Category: GLIPR family